Organism: Homo sapiens
Source: PhosphoSitePlus regulatory sites

Modified sites with a known effect (1):
- K92 ubiquitylation: RICLDILkDKWSPAL | domain UQ_con | function: protein conformation | note: ubiquitination is inhibited through competing with Ub to bind MavC | PMID 32286321

Protein: UBE2N (ubiquitin conjugating enzyme E2 N)
Protein type: DNA repair, damage; EC 6.3.2.19; Ligase; UBIQUITIN LIGASE; Ubiquitin conjugating system; Ubiquitin ligase
UniProt: P61088
